An enzyme

Reaction
- (1) acetyl-CoA + an N-terminal-glycyl-[protein] = an N-terminal-Nalpha-acetyl-glycyl-[protein] + CoA
- (2) acetyl-CoA + an N-terminal-L-alanyl-[protein] = an N-terminal-Nalpha-acetyl-L-alanyl-[protein] + CoA
- (3) acetyl-CoA + an N-terminal-L-seryl-[protein] = an N-terminal-Nalpha-acetyl-L-seryl-[protein] + CoA
- (4) acetyl-CoA + an N-terminal-L-valyl-[protein] = an N-terminal-Nalpha-acetyl-L-valyl-[protein] + CoA
- (5) acetyl-CoA + an N-terminal-L-cysteinyl-[protein] = an N-terminal-Nalpha-acetyl-L-cysteinyl-[protein] + CoA
- (6) acetyl-CoA + an N-terminal-L-threonyl-[protein] = an N-terminal-Nalpha-acetyl-L-threonyl-[protein] + CoA

Substrates
- acetyl-CoA; N-terminal-glycyl-[protein]; N-terminal-L-alanyl-[protein]; N-terminal-L-seryl-[protein]; N-terminal-L-valyl-[protein]; N-terminal-L-cysteinyl-[protein]; N-terminal-L-threonyl-[protein]

Products
- N-terminal-Nalpha-acetyl-glycyl-[protein]; CoA; N-terminal-Nalpha-acetyl-L-alanyl-[protein]; N-terminal-Nalpha-acetyl-L-seryl-[protein]; N-terminal-Nalpha-acetyl-L-valyl-[protein]; N-terminal-Nalpha-acetyl-L-cysteinyl-[protein]; N-terminal-Nalpha-acetyl-L-threonyl-[protein]

The enzyme described above: N-terminal amino-acid Nalpha-acetyltransferase NatA
EC 2.3.1.255
Class: Transferases > Acyltransferases > Transferring groups other than aminoacyl groups
Systematic name: acetyl-CoA:N-terminal-Gly/Ala/Ser/Val/Cys/Thr-[protein] Nalpha-acetyltransferase
Also called: NAA10 (gene name); NAA15 (gene name); ARD1 (gene name)

Comment
- N-terminal-acetylases (NATs) catalyse the covalent attachment of an acetyl moiety from acetyl-CoA to the free alpha-amino group at the N-terminus of a protein. This irreversible modification neutralizes the positive charge at the N-terminus and makes the N-terminal residue larger and more hydrophobic. The NatA complex is found in all eukaryotic organisms, and specifically targets N-terminal Ala, Gly, Cys, Ser, Thr, and Val residues, that became available after removal of the initiator methionine.

Orthologs
- N-alpha-acetyltransferase 10/11 (NAA10_11, ARD1_2, K20791): human NAA10, NAA11; budding yeast ARD1; Arabidopsis AT5G13780

History
- EC 2.3.1.255 created 1989 as EC 2.3.1.88, part transferred 2016 to EC 2.3.1.255

References
- Mullen JR et al. Identification and characterization of genes and mutants for an N-terminal acetyltransferase from yeast. EMBO J 8:2067-75 (1989) PMID:2551674
- Park EC and Szostak JW. ARD1 and NAT1 proteins form a complex that has N-terminal acetyltransferase activity. EMBO J 11:2087-93 (1992) PMID:1600941
- Sugiura N et al. An evolutionarily conserved N-terminal acetyltransferase complex associated with  neuronal development. J Biol Chem 278:40113-20 (2003) PMID:12888564
- Gautschi M et al. The yeast N(alpha)-acetyltransferase NatA is quantitatively anchored to the ribosome and interacts with nascent polypeptides. Mol Cell Biol 23:7403-14 (2003) PMID:14517307
- Xu F et al. Two N-terminal acetyltransferases antagonistically regulate the stability of a nod-like receptor in Arabidopsis. Plant Cell 27:1547-62 (2015) PMID:25966763
- Dorfel MJ and Lyon GJ. The biological functions of Naa10 - From amino-terminal acetylation to human disease. Gene 567:103-31 (2015) PMID:25987439
